Lig4 (MGI:MGI:1335098)
Organism: Mus musculus
Type: Gene Ontology causal activity model

Annotated activities:
- Lig4 has ATP binding [direct assay: PMID 15194694]
- Lig4 has DNA ligase (ATP) activity [direct assay: PMID 15194694]
- Lig4 acts causally upstream of or within central nervous system development (results in development of cerebral cortex) [genetic interaction: PMID 10911993]
- Lig4 acts causally upstream of or within chromosome organization [genetic interaction: PMID 15175260]
- Lig4 acts causally upstream of or within DNA repair [mutant phenotype: PMID 11779495]
- Lig4 acts causally upstream of or within neuron apoptotic process [genetic interaction: PMID 11248063]
- Lig4 acts causally upstream of or within double-strand break repair via nonhomologous end joining (occurs in fibroblast) [mutant phenotype: PMID 10823907]
- Lig4 acts causally upstream of or within negative regulation of neuron apoptotic process (occurs in cerebral cortex) [genetic interaction: PMID 10911993]
- Lig4 acts causally upstream of or within immunoglobulin V(D)J recombination (occurs in pro-B cell) [mutant phenotype: PMID 9823897]
- Lig4 acts causally upstream of or within V(D)J recombination [direct assay: PMID 15194694]
- Lig4 acts causally upstream of or within double-strand break repair [mutant phenotype: PMID 15175260, PMID 9823897]
- Lig4 acts causally upstream of or within in utero embryonic development [mutant phenotype: PMID 9823897]
- Lig4 acts causally upstream of or within positive regulation of fibroblast proliferation [mutant phenotype: PMID 9823897]
- Lig4 acts causally upstream of or within cell population proliferation (acts on population of epiblast cell) [mutant phenotype: PMID 17554302]
- Lig4 acts causally upstream of or within obsolete DNA ligation involved in DNA repair [mutant phenotype: PMID 9823897]
- Lig4 acts causally upstream of or within positive regulation of neurogenesis [mutant phenotype: PMID 10716994, PMID 16777961, PMID 9875844]
- Lig4 acts causally upstream of or within response to ionizing radiation [mutant phenotype: PMID 21390131]
- Lig4 acts causally upstream of or within DNA repair (occurs in fibroblast) [mutant phenotype: PMID 21390131]
- Lig4 acts causally upstream of or within isotype switching (occurs in mature B cell) [mutant phenotype: PMID 17713479]
- Lig4 acts causally upstream of or within double-strand break repair (occurs in fibroblast) [mutant phenotype: PMID 17554302]
- Lig4 acts causally upstream of or within response to gamma radiation (occurs in fibroblast) [mutant phenotype: PMID 10911993]
- Lig4 acts causally upstream of or within pro-B cell differentiation (results in acquisition of features of pro-B cell) [mutant phenotype: PMID 10911993]
- Lig4 acts causally upstream of or within double-strand break repair via nonhomologous end joining (occurs in forebrain) [mutant phenotype: PMID 16777961]
- Lig4 acts causally upstream of or within somatic stem cell population maintenance (acts on population of hematopoietic stem cell) [mutant phenotype: PMID 17554302]
- Lig4 acts causally upstream of or within cell population proliferation (acts on population of fibroblast) [mutant phenotype: PMID 15175260]
- Lig4 acts causally upstream of or within negative regulation of neuron apoptotic process (occurs in forebrain) [genetic interaction: PMID 16777961]
- Lig4 acts causally upstream of or within V(D)J recombination (occurs in fibroblast) [mutant phenotype: PMID 10716994]
- Lig4 acts causally upstream of or within T cell differentiation in thymus (results in acquisition of features of DN2 thymocyte) [mutant phenotype: PMID 9823897]
- Lig4 acts causally upstream of or within T cell receptor V(D)J recombination (occurs in T cell) [mutant phenotype: PMID 10911993]
- Lig4 acts causally upstream of or within central nervous system development (results in development of midbrain) [mutant phenotype: PMID 9889105]
Other statements:
- CNS neuron (sensu Vertebrata)
- Lig4 (part of DNA-dependent protein kinase-DNA ligase 4 complex) [direct assay: PMID 15194694]